A human disease entry

Genes:
- ACADM (acyl-CoA dehydrogenase medium chain)

Pathways:
- Fatty acid degradation (hsa00071)

Networks:
- beta-Oxidation in mitochondria (nt06020)

Name of this disease: MCAD deficiency
KEGG disease H00488
Also called: Medium-chain acyl-CoA dehydrogenase deficiency; ACADM deficiency
Category: Inherited metabolic disorder, Mitochondrial disease

Medium-chain acyl-CoA dehydrogenase (MCAD) deficiency is an autosomal recessive disorder, caused by mutations in the ACADM gene. It is the most commonly recognized defect of mitochondrial beta-oxidation and is potentially fatal. The clinical manifestations are diverse, but usually they include fasting induced non-ketotic hypoglycemia with lethargy which may develop into coma.

Parent group:
- Disorders of mitochondrial fatty-acid oxidation
- Secondary hyperammonemia
- Mitochondrial disease

Classification:
- Human diseases in ICD-11 classification > 05 Endocrine, nutritional or metabolic diseases > Metabolic disorders > Inborn errors of metabolism > 5C52  Inborn errors of lipid metabolism
- Pathway-based classification of diseases > Lipid/glycolipid metabolism > nt06020  beta-Oxidation in mitochondria

Cross-references:
- ICD-11: 5C52.01
- MeSH: C536038
- OMIM: 201450

References:
- Andresen BS et al. The molecular basis of medium-chain acyl-CoA dehydrogenase (MCAD) deficiency in compound heterozygous patients: is there correlation between genotype and phenotype? Hum Mol Genet 6:695-707 (1997) PMID:9158144
- Leal J et al. Regional differences in the frequency of the c.985A>G ACADM mutation: findings from a meta-regression of genotyping and screening studies. Clin Genet 85:253-9 (2014) doi:10.1111/cge.12157
- Lee PJ et al. L-carnitine and exercise tolerance in medium-chain acyl-coenzyme A dehydrogenase (MCAD) deficiency: a pilot study. J Inherit Metab Dis 28:141-52 (2005) PMID:15877203 [drug]
